Organism: Staphylococcus haemolyticus (strain JCSC1435)

Sub-pathway: S-methyl-5-thio-alpha-D-ribose 1-phosphate from S-methyl-5'-thioadenosine (hydrolase route)
Step 1 of 2: 5'-methylthioadenosine/S-adenosylhomocysteine nucleosidase, gene mtnN (SH1316), UniProt Q4L6V0, EC 3.2.2.9
  S-adenosyl-L-homocysteine + H2O = S-(5-deoxy-D-ribos-5-yl)-L-homocysteine + adenine [RHEA:17805]
  S-methyl-5'-thioadenosine + H2O = 5-(methylsulfanyl)-D-ribose + adenine [RHEA:13617]
  5'-deoxyadenosine + H2O => 5-deoxy-D-ribose + adenine [RHEA:29859]
  Function: Catalyzes the irreversible cleavage of the glycosidic bond in both 5'-methylthioadenosine (MTA) and S-adenosylhomocysteine (SAH/AdoHcy) to adenine and the corresponding thioribose, 5'-methylthioribose and S-ribosylhomocysteine, respectively. Also cleaves 5'-deoxyadenosine, a toxic by-product of radical S-adenosylmethionine (SAM) enzymes, into 5-deoxyribose and adenine.
  Evidence for the pathway: by sequence model

Pathway: L-methionine biosynthesis via salvage pathway (amino-acid biosynthesis) in Staphylococcus haemolyticus (strain JCSC1435).
